# (R)-specific secondary-alkylsulfatase (type III)
EC 3.1.6.19
Class: Hydrolases > Acting on ester bonds > Sulfuric-ester hydrolases
Systematic name: (R)-secondary-alkyl sulfate sulfohydrolase [(S)-secondary-alcohol-forming]
Also called: S3 secondary alkylsulphohydrolase; Pisa1; secondary alkylsulphohydrolase; (R)-specific sec-alkylsulfatase; sec-alkylsulfatase; (R)-specific secondary-alkylsulfatase; type III (R)-specific secondary-alkylsulfatase

[Reaction]
* an (R)-secondary-alkyl sulfate + H2O = an (S)-secondary-alcohol + sulfate

[Substrates]
* (R)-secondary-alkyl sulfate; H2O

[Products]
* (S)-secondary-alcohol; sulfate

[Comment]
* Sulfatase enzymes are classified as type I, in which the key catalytic residue is 3-oxo-L-alanine, type II, which are non-heme iron-dependent dioxygenases, or type III, whose catalytic domain adopts a metallo-beta-lactamase fold and binds two zinc ions as cofactors. This enzyme belongs to the type III sulfatase family. The enzyme from the bacterium Rhodococcus ruber prefers linear secondary-alkyl sulfate esters, particularly octan-2-yl, octan-3-yl, and octan-4-yl sulfates [1]. The enzyme from the bacterium Pseudomonas sp. DSM6611 utilizes a range of secondary-alkyl sulfate esters bearing aromatic, olefinic and acetylenic moieties. Hydrolysis proceeds through inversion of the configuration at the stereogenic carbon atom, resulting in perfect enantioselectivity. cf. EC 3.1.6.1, arylsulfatase (type I), and EC 1.14.11.77, alkyl sulfatase (type II).

[Orthologs]
* (R)-specific secondary-alkylsulfatase (type III) (pisa1, K28678)

[History]
* EC 3.1.6.19 created 2013, modified 2021

[References]
* Pogorevc M and Faber K. Purification and characterization of an inverting stereo- and enantioselective sec-alkylsulfatase from the gram-positive bacterium Rhodococcus ruber DSM 44541. Appl Environ Microbiol 69:2810-5 (2003) PMID:12732552
* Wallner SR et al. Highly enantioselective sec-alkyl sulfatase activity of Sulfolobus acidocaldarius DSM 639. Org Lett 6:5009-10 (2004) PMID:15606122
* Knaus T et al. Structure and mechanism of an inverting alkylsulfatase from Pseudomonas sp. DSM6611 specific for secondary alkyl sulfates. FEBS J 279:4374-84 (2012) PMID:23061549
* Schober M et al. The substrate spectrum of the inverting sec-alkylsulfatase Pisa1. Adv Synth Catal 354:1737-1742 (2012)
